EC 6.3.2.29: cyanophycin synthase (L-aspartate-adding) (BRENDA) (part 2 of 2)

Protein in Crocosphaera subtropica ATCC 51142: cphA (Q9KGY4) [Li H.; Sherman 2001]
Reaction and mechanism in Crocosphaera subtropica ATCC 51142: ATP + [L-Asp(4-L-Arg)]n + L-Asp = ADP + phosphate + [L-Asp(4-L-Arg)]n-L-Asp (i.e. the first reaction of cyanophycin synthesis, the second reaction is catalysed by the enzyme's other active centre) [Li H.; Sherman 2001]
Substrates and products in Crocosphaera subtropica ATCC 51142: cyanophycin accumulation is studied, comparison of nitrogen-fixing and non-nitrogen-fixing cyanobacteria [Li H.; Sherman 2001]
Names used in Crocosphaera subtropica ATCC 51142: CphA [Li H.; Sherman 2001]; cyanophycin synthetase [Li H.; Sherman 2001]

Protein in Clostridium perfringens: Q0SQX0 [Liu 2016]
Function in Clostridium perfringens: physiological function (in comparison to parent strain SM101, the spores of a CphA mutant strain retain wild-type levels of heat resistance, but fewer spores are made, and they are smaller, suggesting that cyanophycin synthesis plays a role in spore assembly) [Liu 2016]
Source tissue in Clostridium perfringens: spore (dormant and germinated) [Liu 2016]
Cloning in Clostridium perfringens: expression in Escherichai coli [Liu 2016]
Names used in Clostridium perfringens: CphA [Liu 2016]

Protein in unidentified microorganism: studied in [Du 2017]
Cloning in unidentified microorganism: expression in Escherichia coli [Du 2017]
Application in unidentified microorganism: synthesis cyanophycin produced in Escherichia coli is composed of 50% of aspartic acid, 45% of arginine, and 3.5% of lysine, and exhibits a homogenous molecular mass of 35 kDa. Cultivation in presence of arginine, aspartic acid, lysine and glucose with the minimal resource leads to 1.72 g/l soluble cyanophycin [Du 2017]
Names used in unidentified microorganism: CphA49 [Du 2017]
Organism in unidentified microorganism: gene isolated from a deep sea sediment metagenomic library [Du 2017]

Protein in Synechocystis sp. PCC 6803: studied in [Allen 1980]
Reaction and mechanism in Synechocystis sp. PCC 6803: ATP + [L-Asp(4-L-Arg)]n + L-Asp = ADP + phosphate + [L-Asp(4-L-Arg)]n-L-Asp (i.e. the second reaction of cyanophycin synthesis catalysed by cyanophycin synthase, the first reaction is catalysed by the enzyme's other active centre) [Allen 1980]
Substrates and products in Synechocystis sp. PCC 6803: ATP + [L-Asp(4-L-Arg)]n + L-Asp -> ADP + phosphate + [L-Asp(4-L-Arg)]n-L-Asp (study determined the effect of different light and nutrition conditions on cyanophycin granule formation) [Allen 1980]
Names used in Synechocystis sp. PCC 6803: cyanophycin synthetase [Allen 1980]

Protein in Anabaena sp. PCC 7120: studied in [Diniz 2006, Abd-El-Karem 2011]; cphA (P58572) (gene cphA7120) [Meussen 2012]; cphA (P58572) (gene cphA1) [Burnat 2014]
Natural substrates and products in Anabaena sp. PCC 7120: ATP + [L-Asp(4-L-Arg)]n + L-Asp -> ADP + phosphate + [L-Asp(4-L-Arg)]n-L-Asp [Meussen 2012, Burnat 2014]

Protein in Nostoc ellipsosporum NE1: studied in [Hai 2008]
Natural substrates and products in Nostoc ellipsosporum NE1: ATP + [L-Asp(4-L-Arg)]n + L-Asp -> ADP + phosphate + [L-Asp(4-L-Arg)]n-L-Asp [Hai 2008]
Substrates and products in Nostoc ellipsosporum NE1: the enzyme catalyzes the two-step reaction performing reactions of EC 6.3.2.30 and EC 6.3.2.29 [Hai 2008]

Protein in Synechocystis sp. PCC 6804: studied in [Aboulmagd 2000]

Protein in Acinetobacter sp. / Acinetobacter sp. ADP1: cphA (Q6FCQ7) [Elbahloul 2006]

Protein in Synechocystis sp. PCC6308: studied in [Diniz 2006]

Protein in Synechocystis sp. PCC 6308: cphA (P56947) (cf. EC 6.3.2.30) [Kroll 2011, Wiefel 2011]

Protein in Clostridium perfringens SM101: Q0SQX0 [Liu 2016]

References:
[Aboulmagd 2000] Aboulmagd, E.; Oppermann-Sanio, F.B.; Steinbüchel, A. Molecular characterization of the cyanophycin synthetase from Synechocystis sp. strain PCC6308 (2000), Arch. Microbiol., 174, 297-306.
[Li H.; Sherman 2001] Li H.; Sherman, D.M.; Bao, S.; Sherman, L.A. Pattern of cyanophycin accumulation in nitrogen-fixing and non-nitrogen-fixing cyanobacteria (2001), Arch. Microbiol., 176, 9-18.
[Allen 1980] Allen, M.M.; Hutchison, F.; Weathers, P.J. Cyanophycin granule polypeptide formation and degradation in the cyanobacterium Aphanocapsa 6308 (1980), J. Bacteriol., 141, 687-693.
[Elbahloul 2006] Elbahloul, Y.; Steinbuechel, A. Engineering the genotype of Acinetobacter sp. strain ADP1 to enhance biosynthesis of cyanophycin (2006), Appl. Environ. Microbiol., 72, 1410-1419.
[Diniz 2006] Diniz, S.C.; Voss, I.; Steinbuechel, A. Optimization of cyanophycin production in recombinant strains of Pseudomonas putida and Ralstonia eutropha employing elementary mode analysis and statistical experimental design (2006), Biotechnol. Bioeng., 93, 698-717.
[Hai 2008] Hai, T.; Lee, J.S.; Kim, T.J.; Suh, J.W. The role of the C-terminal region of cyanophycin synthetase from Nostoc ellipsosporum NE1 in its enzymatic activity and thermostability: A key function of Glu(856) (2008), Biochim. Biophys. Acta, 1794, 42-49.
[Abd-El-Karem 2011] Abd-El-Karem, Y.; Elbers, T.; Reichelt, R.; Steinbuechel, A. Heterologous expression of Anabaena sp. PCC7120 cyanophycin metabolism genes cphA1 and cphB1 in Sinorhizobium (Ensifer) meliloti 1021 (2011), Appl. Microbiol. Biotechnol., 89, 1177-1192.
[Kroll 2011] Kroll, J.; Klinter, S.; Steinbuechel, A. A novel plasmid addiction system for large-scale production of cyanophycin in Escherichia coli using mineral salts medium (2011), Appl. Microbiol. Biotechnol., 89, 593-604.
[Wiefel 2011] Wiefel, L.; Broeker, A.; Steinbuechel, A. Synthesis of a citrulline-rich cyanophycin by use of Pseudomonas putida ATCC 4359 (2011), Appl. Microbiol. Biotechnol., 90, 1755-1762.
[Meussen 2012] Meussen, B.J.; Weusthuis, R.A.; Sanders, J.P.; Graaff, L.H. Production of cyanophycin in Rhizopus oryzae through the expression of a cyanophycin synthetase encoding gene (2012), Appl. Microbiol. Biotechnol., 93, 1167-1174.
[Burnat 2014] Burnat, M.; Herrero, A.; Flores, E. Compartmentalized cyanophycin metabolism in the diazotrophic filaments of a heterocyst-forming cyanobacterium (2014), Proc. Natl. Acad. Sci. USA, 111, 3823-3828.
[Liu 2016] Liu, H.; Ray, W.K.; Helm, R.F.; Popham, D.L.; Melville, S.B. Analysis of the spore membrane proteome in Clostridium perfringens implicates cyanophycin in spore assembly (2016), J. Bacteriol., 198, 1773-1782 .
[Du 2017] Du, J.; Li, L.; Zhou, S. Enhanced cyanophycin production by Escherichia coli overexpressing the heterologous cphA gene from a deep sea metagenomic library (2017), J. Biosci. Bioeng., 123, 239-244 .